Organism: Homo sapiens
Assembly: Heterooctamer

Components:
1. double-stranded DNA (CHEBI:4705), 1 copy
2. H2BC11 (Histone H2B type 1-J, UniProt P06899), 2 copies
3. H2AZ1 (Histone H2A.Z, UniProt P0C0S5), 2 copies
4. H4C1 (Histone H4, UniProt P62805), 2 copies
5. H3C1 (Histone H3.1, UniProt P68431), 2 copies

PDB structures: 3wa9
Evidence: physical interaction evidence used in manual assertion (ECO:0000353); wwpdb:3wa9
References: PMID 24311584

Complex: Nucleosome, variant H3.1-H2A.Z-H2B.1
Complex Portal accession: CPX-5670

Nucleosomes wrap and compact DNA into chromatin, limiting DNA accessibility to the cellular machineries which require DNA as a template. Histones thereby play a central role in transcription regulation, DNA repair, DNA replication and chromosomal stability.

Properties: 1.65 tight superhelical turns of 147 base pairs of DNA are wrapped around a histone octamer to form the nucleosome core. The H3-H4 heterodimers pair to form a tetramer through interactions of a four-helix bundle (alpha2 and alpha3 of H3 from each dimer). The association of this (H3-H4)2 tetramer with DNA is the first step in nucleosome assembly. Each H2A-H2B heterodimer binds to the (H3-H4)2 tetramer via another, homologous, four-helix bundle (alpha2 and alpha3 from both H2B and H4), joining the H2B and H4 histone folds

Gene Ontology: chromatin organization (GO:0006325); nucleosome (GO:0000786)